Target: SGPP1
Organism: Homo sapiens
Identifier: Q9BX95
Protein name: Sphingosine-1-phosphate phosphatase 1

Regulation collected from pathway and interaction resources:
NR1I2 (Nuclear receptor subfamily 1 group I member 2) induces transcription of SGPP1 [HTRI, HTRIdb, DoRothEA confidence D; PMID 19129222]
hsa-miR-27a targets the mRNA of SGPP1 [ncRDeathDB; PMID 25166914]
hsa-miR-27a* targets the mRNA of SGPP1 [ncRDeathDB; PMID 25166914]

Intercellular roles and location: intracellular, plasma membrane, receptor, transmembrane